Reaction: a long-chain fatty acyl-[ACP] (MNXM1090504) + NADH (MNXM10) = holo-[ACP] (MNXM1091285) + a long-chain fatty aldehyde (MNXM726974) + NAD(+) (MNXM8)
Not balanced or not checked.

The same reaction in each source database:
- Rhea: a long-chain fatty aldehyde + holo-[ACP] + NAD(+) = a long-chain fatty acyl-[ACP] + NADH + H(+)

Names: long-chain acyl-[acyl-carrier-protein] reductase
EC numbers: 1.2.1.80 (long-chain acyl-[acyl-carrier-protein] reductase)
Source identifiers: Rhea 54180
MetaNetX MNXR170229
